The ERK1/USP5 axis deubiquitinates and stabilizes PDCD1/PD-1 (Human).
Organism: Homo sapiens
Type: Gene Ontology causal activity model

Steps, upstream to downstream:
1. receptor ligand activity, enabled by CD274 [direct assay: PMID 28813417]
   input: PDCD1 [PMID 28813417]
   occurs in: plasma membrane [PMID 28813410]
   part of: negative regulation of T cell mediated immune response to tumor cell (part of negative regulation of CD8-positive, alpha-beta T cell activation) [PMID 28813417]
   directly positively regulates (+) step 5 (PDCD1 signaling receptor activity) [direct assay: PMID 28813417]

2. ubiquitin-like ligase-substrate adaptor activity, enabled by FBXO38 [direct assay: PMID 30487606]
   part of: SCF-dependent proteasomal ubiquitin-dependent protein catabolic process (part of positive regulation of T cell mediated immune response to tumor cell (part of positive regulation of T cell activation)) [PMID 30487606]
   indirectly negatively regulates (-) step 5 (PDCD1 signaling receptor activity) [direct assay: PMID 30487606]
   provides input for step 3 (MAPK3 protein serine/threonine kinase activity) [direct assay: PMID 30487606]

3. protein serine/threonine kinase activity, enabled by MAPK3 [direct assay: PMID 35216969]
   input: PDCD1 [PMID 37208329]
   occurs in: cytoplasm [PMID 37208329]
   part of: negative regulation of T cell mediated immune response to tumor cell [PMID 37208329]
   provides input for step 4 (USP5 deubiquitinase activity) [direct assay: PMID 35216969]

4. deubiquitinase activity, enabled by USP5 [direct assay: PMID 37534934]
   input: PDCD1 [PMID 37208329]
   occurs in: cytoplasm [PMID 37208329]
   part of: negative regulation of proteasomal ubiquitin-dependent protein catabolic process (part of negative regulation of T cell mediated immune response to tumor cell) [PMID 37534934]
   directly positively regulates (+) step 5 (PDCD1 signaling receptor activity) [direct assay: PMID 37534934]

5. signaling receptor activity, enabled by PDCD1 [direct assay: PMID 38377992]
   occurs in: plasma membrane [PMID 30487606]
   part of: negative regulation of T cell mediated immune response to tumor cell (part of negative regulation of T cell activation) [PMID 38377992]

Gene products: CD274, FBXO38, MAPK3, PDCD1, USP5